Cysteine Metabolism in Escherichia coli 55989
Subsystem of iEC55989_1330, a genome-scale metabolic model of Escherichia coli 55989. It holds 14 reactions and 25 genes.

1. Serine O-acetyltransferase (SERAT), EC 2.3.1.30
   Acetyl-CoA + L-Serine <-> O-Acetyl-L-serine + Coenzyme A  (cytosol)
   Genes: cysE [EC55989_4074]
   Rhea 24560, 24563; KEGG R00586; MetaNetX MNXR104275

2. Cysteine synthase (CYSS), EC 2.5.1.47, 2.5.1.65
   O-Acetyl-L-serine + Hydrogen sulfide -> Acetate + L-Cysteine + H+  (cytosol)
   Genes: cysK [EC55989_2704] or cysM [EC55989_2710]
   Rhea 14829, 14831; KEGG R00897; MetaNetX MNXR97007

3. Cysteine Desulfhydrase (CYSDS), EC 4.4.1.28, 4.4.1.8, 4.4.1.1
   L-Cysteine + H2O -> Hydrogen sulfide + Ammonium + Pyruvate  (cytosol)
   Genes: tnaA [EC55989_4178] or metC [EC55989_3425]
   Rhea 24932, 24931; KEGG R00782; MetaNetX MNXR96994

4. Alanyl aminopeptidase (cys-gly) (AMPTASECG), EC 3.4.11.2, 3.4.13.18, 3.4.11.23, 3.4.11.1, 3.4.13.-
   Cys Gly + H2O -> L-Cysteine + Glycine  (cytosol)
   Genes: pepD [EC55989_0261] or pepN [EC55989_0981] or pepA [EC55989_4818] or pepB [EC55989_2808]
   Rhea 28786, 28785; KEGG R00899; MetaNetX MNXR95828

5. D-cysteine desulfhydrase (CYSDDS), EC 4.4.1.15
   D-Cysteine + H2O -> Hydrogen sulfide + Ammonium + Pyruvate  (cytosol)
   Genes: yedO [EC55989_2140]
   Rhea 11269, 11270; KEGG R01874; MetaNetX MNXR96992

6. L-cysteine sulfinic acid desulfurase (CYSSADS), EC 4.1.1.12, 4.4.1.1
   3-Sulfino-L-alanine + 2 H+ -> L-Alanine + Sulfur dioxide  (cytosol)
   Genes: csdA [EC55989_3089]
   KEGG R00863; MetaNetX MNXR97008

7. 3-mercaptopyruvate sulfurtransferase (MCPST), EC 2.8.1.2
   Hydrogen cyanide + Mercaptopyruvate -> H+ + Pyruvate + Thiocyanate  (cytosol)
   Genes: sseA [EC55989_2806]
   Rhea 21741, 21740; KEGG R03106; MetaNetX MNXR138585

8. Sulfate adenyltransferase (SADT2), EC 2.7.7.4
   ATP + GTP + H2O + Sulfate -> Adenosine 5'-phosphosulfate + GDP + Phosphate + Diphosphate  (cytosol)
   Genes: cysN [EC55989_3024] and cysD [EC55989_3025]
   MetaNetX MNXR104241

9. Adenylyl-sulfate kinase (ADSK), EC 2.7.1.25
   Adenosine 5'-phosphosulfate + ATP -> ADP + H+ + 3'-Phosphoadenylyl sulfate  (cytosol)
   Genes: cysC [EC55989_3023]
   Rhea 24155, 24152; KEGG R00509; MetaNetX MNXR95159

10. Phosphoadenylyl-sulfate reductase (thioredoxin) (PAPSR), EC 1.8.4.8
   3'-Phosphoadenylyl sulfate + Reduced thioredoxin -> 2 H+ + Adenosine 3',5'-bisphosphate + Sulfite + Oxidized thioredoxin  (cytosol)
   Genes: (cysH [EC55989_3036] and trxC [EC55989_2872]) or (cysH [EC55989_3036] and trxA [EC55989_4252])
   KEGG R02021; MetaNetX MNXR102376

11. 3',5'-bisphosphate nucleotidase (BPNT), EC 3.1.3.7, 3.1.3.97
   H2O + Adenosine 3',5'-bisphosphate -> AMP + Phosphate  (cytosol)
   Genes: cysQ [EC55989_4774]
   Rhea 10041, 10040; KEGG R00188; MetaNetX MNXR96321

12. Sulfite reductase (NADPH2) (SULR), EC 1.8.1.2
   5 H+ + 3 Nicotinamide adenine dinucleotide phosphate - reduced + Sulfite -> 3 H2O + Hydrogen sulfide + 3 Nicotinamide adenine dinucleotide phosphate  (cytosol)
   Genes: cysI [EC55989_3037] and cysJ [EC55989_3038]
   Rhea 13802, 13803; KEGG R00858; MetaNetX MNXR104650

13. Phosphoadenylyl-sulfate reductase (glutaredoxin) (PAPSR2), EC 1.8.4.8
   Glutaredoxin (reduced) + 3'-Phosphoadenylyl sulfate -> Glutaredoxin (oxidized) + 2 H+ + Adenosine 3',5'-bisphosphate + Sulfite  (cytosol)
   Genes: (cysH [EC55989_3036] and grxA [EC55989_0894]) or (cysH [EC55989_3036] and grxB [EC55989_1177]) or (cysH [EC55989_3036] and ydhD [EC55989_1822]) or (cysH [EC55989_3036] and grxC [EC55989_4077])
   MetaNetX MNXR102377

14. S-sulfo-L-cysteine sulfite lyase (SCYSSL)
   2 Reduced glutathione + S-Sulfo-L-cysteine -> L-Cysteine + Oxidized glutathione + H+ + Sulfite  (cytosol)
   MetaNetX MNXR104299

Genes: cysE, cysC, pepD, pepN, pepA, pepB, cysQ, yedO, tnaA, metC, cysK, cysM, csdA, sseA, cysH, trxC, trxA, grxA, grxB, ydhD, grxC, cysN, cysD, cysI, cysJ